2-Amino-2-deoxyisochorismate + Ammonia <=> 4-Amino-4-deoxychorismate + Ammonia
KEGG reaction R12938

[Equation]
2-Amino-2-deoxyisochorismate + Ammonia <=> 4-Amino-4-deoxychorismate + Ammonia

[Compounds]
Ammonia (C00014, NH3)
4-Amino-4-deoxychorismate (C11355, C10H11NO5)
2-Amino-2-deoxyisochorismate (C18054, C10H11NO5)

[Enzymes]
4-amino-4-deoxychorismate synthase (2-amino-4-deoxychorismate-forming) (EC 2.6.1.123)

[Comment]
the last step of three-step reaction (see R12939, R00256+R12937+R12938)
